Subunit: LY6G6D
Organism: Homo sapiens

Complexes listed under this subunit:
LY6G6D x4 [PDB; PDB:7s4g]